5'-deoxyribose (cpd15380) in ModelSEED biochemistry

formula C5H10O4, charge 0, mass 134.0; SMILES C[C@H]1OC(O)[C@H](O)[C@@H]1O; InChIKey MKMRBXQLEMYZOY-SOOFDHNKSA-N

Synonyms: 5-Deoxy-D-ribose; 5-deoxy-D-ribofuranose; 5-deoxy-D-ribose

MetaCyc CPD0-2167; ChEBI 149540; BiGG 5drib

Formed in:
- H2O + 5'-Deoxyadenosine <=> Adenine + 5'-deoxyribose (rxn08013)
- H2O [inside] + ATP [inside] + 5'-deoxyribose [outside] => ADP [inside] + Phosphate [inside] + H+ [inside] + 5'-deoxyribose [inside] (rxn18445, EC 3.6.3.17)
- (nothing) => 5'-deoxyribose (rxn30283)
Consumed in:
- ATP + 5'-deoxyribose <=> ADP + H+ + 5-Deoxyribose-1-phosphate (rxn55020)